Working model of neuronal TIA1 in mice after SCI
TIA1-mediated stress granules inhibit the neuroinflammation and neurodegeneration after spinal cord injury through LCN2 signaling. Mengxian Jia, et al. Cell Mol Life Sci. 2026 Dec;83(1). PMC13187078, F9

Working model of neuronal TIA1 in mice after SCI. Neuronal TIA1 facilitates the formation of SGs with lcn2 mRNA-TIA1 protein complexes, thereby promoting the functional recovery and neuroprotection after SCI through inhibiting neuron-derived LCN2-mediated neuroinflammation by activation of microglia and astrocytes through cGAS-STING signaling pathway

Possible Homo sapiens genes, matched automatically to the figure's text: TIA1, CGAS, TBK1, IRF3
